SCF(COI1) ubiquitin ligase complex, variant CUL1-RBX1A-ASK4
Organism: Arabidopsis thaliana
Complex Portal accession: CPX-1431
Also called: CRL1 complex; Cullin-RING Ligase 1 complex; Cullin-RING ubiquitin Ligase 1 complex; Cullin-Really Interesting New Gene E3 Ligase 1; Cullin-RING E3 ubiquitin ligase 1; SCF-COI1 ubiquitin-ligase complex
Assembly: Heterotetramer

SCF(COI1) is a member of the SCF (Skp1-Cullin-F-box) E3 ubiquitin ligase family, which catalyse the last step of ubiquitination cascade, promoting transfer of ubiquitin from an E2 enzyme to form a covalent bond with a substrate lysine. It perceives jasmonate signal and degrades Jasmonate ZIM Domain (JAZ) proteins, which repress the transcription factor MYC2 (Q39204) that binds to cis-acting elements of jasmonate response genes.

Properties: CUL1 is rigid and elongated and functions as a scaffold in the complex. ASK4 binds to the N-terminal Cullin repeat region 1 of CUL1 (CR1) and acts as an adapter recruiting the F-box protein COI1 which binds jasmonate and the substrate JAZ proteins. RBX1A binds to the C-terminal cullin-homology domain of CUL1 (CH) and recruits the E2 enzyme. N-terminal tri-helical F-box motif of COI1 binds to ASK4 via its C-terminal horseshoe-shaped solenoid domain formed by 18 tandem leucine-rich repeats (LRR). The top surface of the COI1 LRR domain has three long intra-repeat loops (loop-2, loop-12 and loop-14) that are involved in hormone and polypeptide substrate binding. The short Glu200-Val220 sequence of JAZ family protein TIFY10A (Q9LMA8) functions as the JAZ1 degron. Inositol pentakisphosphate functions as a cofactor of COI1 and potentiates jasmonate perception by the complex.

Gene Ontology: jasmonic acid mediated signaling pathway (GO:0009867); response to jasmonic acid (GO:0009753); SCF ubiquitin ligase complex (GO:0019005)

Components:
- jasmonates (CHEBI:24937), 1 copy
- zinc(2+) (CHEBI:29105), 3 copies
- COI1 (Coronatine-insensitive protein 1, UniProt O04197), 1 copy
- RBX1A (RING-box protein 1a, UniProt Q940X7), 1 copy
- CUL1 (Cullin-1, UniProt Q94AH6), 1 copy
- ASK4 (SKP1-like protein 4, UniProt Q9LNT9), 1 copy

EC: 2.3.2.27
Evidence: biological system reconstruction evidence based on inference from background scientific knowledge used in manual assertion (ECO:0005547)
References: PMID 20927106, PMID 21554755